Text mining of the figure suggests these Homo sapiens genes: ATM, ATR, CHEK2

Caption: Tel1 regulates telomere length in a pathway distinct from the DNA damage response. Diagram demonstrating the distinctions between Tel1 pathways in the DNA damage response and telomere length regulation. (A) The DNA damage response is most strongly regulated by Mec1 and Rad53 as indicated with the bold arrows, although Tel1 signaling through Rad53 and MRX plays a role. The MRX complex is both upstream and downstream of Tel1 in the DNA damage response. (B) For telomere length regulation, Tel1 does not require MRX after activation and Rad53 does not plan a role in the Tel1 telomere length regulation pathway. The Tel1/MRX pathway plays the major role in telomere length compared to a minor role of Mec1/Rad53 pathway.
Paper: Tel1 Activation by the MRX Complex Is Sufficient for Telomere Length Regulation but Not for the DNA Damage Response in Saccharomyces cerevisiae. Rebecca Keener, et al. Genetics. 2019 Dec;213(4):1271-1288. PMC6893380, F6
Pathway figure: Tel1 regulates telomere length in a pathway distinct from the DNA damage response
